A biosynthetic gene cluster
Organism: Aspergillus oryzae RIB40 (NCBI taxon 510516)
Biosynthetic class: NRPS, Type I
Locus: AP007154.1, positions 59595-103337. Evidence linking the locus to the compound: Knock-out studies; Enzymatic assays
Annotation: completeness complete, quality questionable.

Genes, in cluster order
- AO090001000024 (BAE56588.1). predicted role: biosynthetic, additional; domains Trp_halogenase
- AO090001000025 (BAE56589.1). predicted role: biosynthetic, additional; domains p450
- AO090001000026 (BAE56590.1)
- AO090001000028 (BAE56591.1). predicted role: biosynthetic, additional; domains p450
- AO090001000029 (BAE56592.1)
- AO090001000030 (BAE56593.1)
- AO090001000031 (BAE56594.1). predicted role: transport
- AO090001000032 (BAE56595.1). predicted role: transport
- AO090001000033 (BAE56596.1). predicted role: biosynthetic, additional; domain order Aminotran_1_2
- AO090001000034 (BAE56597.1)
- AO090001000035 (BAE56598.1). predicted role: biosynthetic, additional; domains p450
- AO090001000036 (BAE56599.1)
- AO090001000037 (BAE56600.1). predicted role: biosynthetic, additional; domains Pyr_redox_2
- AO090001000038 (BAE56601.1). predicted role: biosynthetic, additional; domains Pyr_redox_2
- AO090001000039 (BAE56602.1). predicted role: biosynthetic, additional
- AO090001000040 (BAE56603.1). predicted role: biosynthetic, additional; domains GST_C
- AO090001000041 (BAE56604.1). predicted role: biosynthetic, additional; domains p450
- AO090001000042 (BAE56605.1)
- AO090001000043 (BAE56606.1). predicted role: biosynthetic; domain order PKS_PP - Condensation_DCL - AMP-binding - PCP - Condensation_LCL
- AO090001000044 (BAE56607.1)
- AO090001000045 (BAE56608.1). predicted role: biosynthetic, additional
- AO090001000046 (BAE56609.1). predicted role: biosynthetic, additional

Assembly line
Module 1 on AO090001000043 (NRPS type1): condensation - adenylation selecting phenylalanine [Activity assay]

References: PMID 25302411

This cluster makes aspirochlorine (MIBiG BGC0001123).

Compounds
- aspirochlorine: C12H9ClN2O5S2, 359.9641 Da; SMILES [H][C@@]12SS[C@]3([H])NC(=O)[C@@]1(OC1=C2C=C(Cl)C(O)=C1)N(OC)C3=O; bioactivity: antifungal, cytotoxic; database ids npatlas:NPA09910, pubchem:44559211, chemspider:23326711